MAPK1
Rattus norvegicus, iPTMnet

Note: the organism is that of the substrates

Substrates (phosphorylation sites) (6):
- Dcc (DCC netrin 1 receptor): S1178 (UniProt); S1267 (UniProt); T1187 (UniProt); PMID 21070949
- Map2k1 (mitogen activated protein kinase kinase 1): T292 (UniProt); PMID 14993270
- Stmn1 (stathmin 1): S25 (UniProt); S38 (UniProt); PMID 22673903
- Fos (Fos proto-oncogene, AP-1 transcription factor subunit): S362 (UniProt); S374 (UniProt); T325 (UniProt); T331 (UniProt); PMID 17223854
- Sh2b1 (SH2B adaptor protein 1): S96 (UniProt); PMID 10473609
- Eif4ebp1 (eukaryotic translation initiation factor 4E binding protein 1): S64 (UniProt); PMID 7939721
